Organism: Idiomarina loihiensis (strain ATCC BAA-735 / DSM 15497 / L2-TR)

Sub-pathway: (S)-dihydroorotate from bicarbonate
Step 3 of 3: Dihydroorotase, gene pyrC (IL0362), UniProt Q5QWC6, EC 3.5.2.3
  (S)-dihydroorotate + H2O = N-carbamoyl-L-aspartate + H(+) [RHEA:24296]
  Cofactors: Zn(2+)
  Evidence for the pathway: by sequence model

Sub-pathway: orotate from (S)-dihydroorotate (quinone route)
Step 1 of 1: Dihydroorotate dehydrogenase (quinone), gene pyrD (IL1280), UniProt Q5QX65, EC 1.3.5.2
  (S)-dihydroorotate + a quinone = orotate + a quinol [RHEA:30187]
  Cofactors: FMN
  Location: Cell membrane; Peripheral membrane protein
  Evidence for the pathway: by sequence model

Sub-pathway: UMP from orotate
Step 2 of 2: Orotidine 5'-phosphate decarboxylase, gene pyrF (IL1351), UniProt Q5QZ42, EC 4.1.1.23
  orotidine 5'-phosphate + H(+) = UMP + CO2 [RHEA:11596]
  Function: Catalyzes the decarboxylation of orotidine 5'-monophosphate (OMP) to uridine 5'-monophosphate (UMP).
  Evidence for the pathway: by sequence model

Pathway: UMP biosynthesis via de novo pathway (pyrimidine metabolism) in Idiomarina loihiensis (strain ATCC BAA-735 / DSM 15497 / L2-TR).
